PTGER1 (prostaglandin E receptor 1 (subtype EP1), 42kDa)
Signalling relations curated in SPIKE. Organism: Homo sapiens.

Member of: Rhodopsin-alpha (family)